Organism: Mus musculus
Source: UbiBrowser, known E3 ligase substrates

Substrates (1):
- Rigi (RNA sensor RIG-I): PMID 22199232

E3 family: RING
E3 ubiquitin ligase: Rnf125 (ring finger protein 125)
